Organism: Lactobacillus delbrueckii subsp. bulgaricus (strain ATCC 11842 / DSM 20081 / BCRC 10696 / JCM 1002 / NBRC 13953 / NCIMB 11778 / NCTC 12712 / WDCM 00102 / Lb 14)

Member: Bifunctional protein GlmU, gene glmU (Ldb0348), UniProt Q1GBQ8, EC 2.7.7.23, 2.3.1.157
  alpha-D-glucosamine 1-phosphate + acetyl-CoA = N-acetyl-alpha-D-glucosamine 1-phosphate + CoA + H(+) [RHEA:13725]
  N-acetyl-alpha-D-glucosamine 1-phosphate + UTP + H(+) = UDP-N-acetyl-alpha-D-glucosamine + diphosphate [RHEA:13509]
  Cofactors: Mg(2+)
  Location: Cytoplasm
  Evidence for the pathway: by sequence model

Pathway: LPS lipid A biosynthesis (bacterial outer membrane biogenesis) in Lactobacillus delbrueckii subsp. bulgaricus (strain ATCC 11842 / DSM 20081 / BCRC 10696 / JCM 1002 / NBRC 13953 / NCIMB 11778 / NCTC 12712 / WDCM 00102 / Lb 14).
